Putrescine degradation in Gallus gallus (Chicken)

Class: Amine and polyamine degradation

Sub-pathway: N-acetylputrescine from putrescine
Step 1 of 1: Diamine acetyltransferase 1, gene SAT1, UniProt Q8AXL1, EC 2.3.1.57
  an alkane-alpha,omega-diamine + acetyl-CoA => an N-acetylalkane-alpha,omega-diamine + CoA + H(+) [RHEA:11116]
  spermidine + acetyl-CoA => N(1)-acetylspermidine + CoA + H(+) [RHEA:28150]
  spermine + acetyl-CoA => N(1)-acetylspermine + CoA + H(+) [RHEA:33099]
  Location: Cytoplasm
  Function: Enzyme which catalyzes the acetylation of polyamines. Substrate specificity: norspermidine = spermidine >> spermine > N(1)-acetylspermine. This highly regulated enzyme allows a fine attenuation of the intracellular concentration of polyamines. Also involved in the regulation of polyamine transport out of cells.
  Evidence for the pathway: by similarity
